mmu-miR-130a-5p
Homo sapiens, miRTarBase

Content: experimentally tested microRNA to target interactions; genes are those of the organism named

Repressed targets with strong evidence (1):
- PTEN (phosphatase and tensin homolog): Luciferase reporter assay (site CUUUGCACU, CUAUCCUCA); PMID 27035216
